Candidate Homo sapiens genes, from OCR of the figure and alias matching: MAPK9, MAPK8, MAPK11, MAPK10, MAPK12, MAPK1, MAPK3, MAPK13, MAPK14

Caption: Mitoflashes serve as an early predictor when lifespan is altered by diverse genetic, environmental and stochastic factors in C. elegans, and participate in early developmental (proliferation) and pathophysiological stress responses (hyperosmotic and apoptotic stress). Note that, except for a few cases, little is known about the specific pathways involved in mitoflash signalling. Continuous lines, activation (→) or inhibition (―|); dashed arrows, simplified signal pathway.
Paper: Mitochondrial flashes: new insights into mitochondrial ROS signalling and beyond. Tingting Hou, et al. J Physiol. 2014 Sep 1;592(Pt 17):3703-3713. PMC4192698, Figure 3
Pathway figure: Mitochondrial flashes: new insights into mitochondrial ROS signalling and beyond
